Caption: Synthetic circuits based on the rewired cell-signaling pathways. (A) Guanabenz-induced synthetic circuit for the treatment of metabolic syndrome. Cells engineered to express the chimeric trace amine-associated receptor (cTAAR1) respond to Guanabenz by activating endogenous cAMP signaling. Increased levels of cAMP activate PCRE-driven transgene expression of Glp-1-Leptin via a cAMP-responsive element binding protein 1 (CREB1). When implanted in mice developing symptoms of metabolic syndrome, the circuit enabled simultaneous targeting of several metabolic disorders (). (B) Blue light- and (C) radio wave-induced synthetic circuits enabling glucose homeostasis. (B) Cells engineered to trigger calcium influx through transient receptor potential channels (TRPCs) by expressing blue light-responsive melanopsin, link blue-light sensing to transgene expression via an NFAT-responsive promoter (PNFAT). Implanted in diabetic mice, the circuit enabled blue light-controlled glucose homeostasis when expressing glucagon-like peptide 1 (). (C) Cells engineered to trigger calcium influx through temperature-sensitive, His-tagged TRPCs (TRPV1HIS). Antibody-coated nanoparticles for His-tag recognition (NP) enabled local nanoparticle heating of TRPV1HIS, consequently allowing for calcium influx, linking radio-wave exposure to transgene expression via an NFAT-responsive promoter (PNFAT). Implanted in mice, the circuit enabled radio wave-controlled regulation of blood glucose levels by expressing insulin (). (D) Synthetic circuit responsive to endogenous proteins allow for disease-targeted cell death. The RNA-based devise is composed of specific aptamers for p50/p65 recognition (white circle), localized at key intronic positions near an alternative spliced exon harboring a stop codon (red area) in a three-exon, two-intron minigene fused to a suicide gene (HSV-TK). Activation of the NF-κB pathway by stimulation of the tumor necrosis factor receptor (TNFR) with tumor necrosis factor-α (TNFα) enables p50/p65 regulation of exon exclusion, thereby linking disease markers to the killing of the diseased cells ().
Paper: Biomedically relevant circuit-design strategies in mammalian synthetic biology. William Bacchus, et al. Mol Syst Biol. 2013;9:691-691. PMC3792348, F1
Pathway figure: Synthetic circuits based on the rewired cell-signaling pathways
